Organism: Bacteroides plebeius DSM 17135
Source: RegPrecise 3
Regulator type: RNA regulatory element
Size: 21 genes in 4 operons
Method: comparative genomics reconstruction; positions are relative to the first gene's start codon

Regulated operons:
- nrdD-nrdG. Element: TTTGTCCTGCTTTTC... at -222 (score 81.2). Genes: nrdD (BACPLE_03828): Ribonucleotide reductase of class III (anaerobic), large subunit (EC 1.17.4.2); nrdG (BACPLE_03827): Ribonucleotide reductase of class III (anaerobic), activating protein (EC 1.97.1.4).
- btuB1-BACPLE_00040-BACPLE_00039-BACPLE_00038-BACPLE_00037. Element: TTACCTTTGCCCTCA... at -259 (score 105.6). Genes: btuB1 (BACPLE_00041): Outer membrane vitamin B12 receptor BtuB; BACPLE_00040: Hypothetical protein; BACPLE_00039: Hypothetical protein; BACPLE_00038: Hypothetical protein; BACPLE_00037: Hypothetical protein.
- btuB1-BACPLE_03024-btuF1-btuC1-btuD1. Element: ATGTATATTTGCAAT... at -276 (score 94.2). Genes: btuB1 (BACPLE_03025): Outer membrane vitamin B12 receptor BtuB; BACPLE_03024: Hypothetical protein; btuF1 (BACPLE_03023): Vitamin B12 ABC transporter, B12-binding component BtuF1; btuC1 (BACPLE_03022): Vitamin B12 ABC transporter, permease component BtuC1; btuD1 (BACPLE_03021): Putative vitamin B12 ABC transporter, ATP-binding protein.
- BACPLE_02584-BACPLE_02585-BACPLE_02586-BACPLE_02587-BACPLE_02588-btuB2-btuF2-btuC2-btuD2. Element: TTTTGCAATCAGGAA... at -345 (score 102.6). Genes: BACPLE_02584: Hypothetical protein; BACPLE_02585: Putative cell surface protein; BACPLE_02586: Putative cell surface protein; BACPLE_02587: Putative cell wall biogenesis protein secretory protein; BACPLE_02588: Putative surface layer protein secretory protein; btuB2 (BACPLE_02589): Outer membrane vitamin B12 receptor BtuB; btuF2 (BACPLE_02590): Vitamin B12 ABC transporter, B12-binding component BtuF1; btuC2 (BACPLE_02591): Vitamin B12 ABC transporter, permease component BtuC1; btuD2 (BACPLE_02592): Vitamin B12 ABC transporter, ATPase component.

Regulon: Cobalamin regulon
Biological process: Cobalamin biosynthesis
Effector: Adenosylcobalamin
Regulator family: RF00174
Regulog: Cobalamin - Bacteroidaceae
